Data on one enzyme class from the literature (BRENDA)
Reaction: cis-1,2-dihydro-3-ethylcatechol + NAD+ = 3-ethylcatechol + NADH + H+

Gibson, D.T.; Gschwendt, B.; Yeh, W.K.; Kobal, V.M. Initial reactions in the oxidation of ethylbenzene by Pseudomonas putida (1973), Biochemistry, 12, 1520-1528.
Organisms: Pseudomonas putida
Substrates and products: cis-1,2-dihydro-3-ethylcatechol + NAD+ -> 3-ethylcatechol + NADH

Enzyme: EC 1.3.1.66: cis-dihydroethylcatechol dehydrogenase.
Class: Oxidoreductases > Acting on the CH-CH group of donors > With NAD+ or NADP+ as acceptor
KEGG pathways: Microbial metabolism in diverse environments